# ND4L, NADH dehydrogenase, subunit 4L (complex I) (Homo sapiens)

Lipid-related gene in the LIPID MAPS Proteome Database (LMP001968). Gene ID 4539. UniProt Q7GXZ4.

Synonyms: MTND4L
Map Location: -
EC Number: 1.6.5.3 ;
Catalytic Activity: NADH + ubiquinone + 5 H(+)(In) = NAD(+) + ubiquinol + 4 H(+)(Out)
Function: Core subunit of the mitochondrial membrane respiratory chain NADH dehydrogenase (Complex I) that is believed to belong to the minimal assembly required for catalysis. Complex I functions in the transfer of electrons from NADH to the respiratory chain. The immediate electron acceptor for the enzyme is believed to be ubiquinone
Similarity: Belongs to the complex I subunit 4L family
KEGG pathways: Parkinson's disease
GO function: NADH dehydrogenase (ubiquinone) activity (IEA)
GO process: ATP synthesis coupled electron transport (IEA)
GO component: mitochondrion (IEA)
Domains: NADH-ubiquinone oxidoreductase chain 4L/K